Drug group: Flufenamic acid
KEGG drug group DG00757

Class
  Anti-inflammatory
  DG01504  Nonsteroidal anti-inflammatory drug (NSAID)
  DG01911  Anti-inflammatory drug, fenamic acid derivatives

Members
  D01581  Flufenamic acid (JAN/USAN/INN)
  D01823  Ufenamate (JAN/INN)  <JP>
  D03254  Flufenamate aluminum (JAN)

Comment
  ATC code: M01AG03
